The signaling pathway of Type II, FasL signaling-induced apoptosis, adapted from Bagci et al
Identifying Fragilities in Biochemical Networks: Robust Performance Analysis of Fas Signaling-Induced Apoptosis. Jason E. Shoemaker, et al. Biophys J. 2008 Sep 15;95(6):2610-2623. PMC2527273, F2

The signaling pathway of Type II, FasL signaling-induced apoptosis, adapted from Bagci et al. (). Broken arrows represent translocation reactions. Double-headed arrows represent reversible reactions with forward and reversible reactions labeled as kip and kim, respectively, throughout the text. Degradation and production parameters are denoted with a μ and a G, respectively, preceding the species label throughout the text.

Candidate Homo sapiens genes, from OCR of the figure and alias matching: CASP3, BID, CASP8, CASP9, BAX
